delta(4)-tibolone
Homo sapiens, Comparative Toxicogenomics Database, MeSH C485706

Delta(4)-tibolone results in decreased phosphorylation of protein:
- MAPK1, MAPK3 (PMID 14764805)

Delta(4)-tibolone results in increased expression of mRNA:
- VEGFA (PMID 17010073)

Delta(4)-tibolone results in increased expression of mRNA alternative form:
- VEGFA (PMID 17010073)
